EC 1.1.1.34, hydroxymethylglutaryl-CoA reductase (NADPH) (SABIO-RK enzyme)
Other names: (R)-mevalonate:NADP+ oxidoreductase (CoA-acylating); hydroxymethylglutaryl coenzyme A reductase (reduced nicotinamide adenine dinucleotide phosphate); 3-hydroxy-3-methylglutaryl-CoA reductase; beta-hydroxy-beta-methylglutaryl coenzyme A reductase; hydroxymethylglutaryl CoA reductase (NADPH); S-3-hydroxy-3-methylglutaryl-CoA reductase; NADPH-hydroxymethylglutaryl-CoA reductase; HMGCoA reductase-mevalonate:NADP-oxidoreductase (acetylating-CoA); 3-hydroxy-3-methylglutaryl CoA reductase (NADPH); hydroxymethylglutaryl-CoA reductase (NADPH2)
Class: Oxidoreductases > Acting on the CH-OH group of donors > With NAD(+) or NADP(+) as acceptor

Reactions measured:
- 2 NADP+ + Coenzyme A + (R)-Mevalonate <-> 2 H+ + 2 NADPH + 3-Hydroxy-3-methylglutaryl-CoA
- 2 NAD+ + Coenzyme A + Mevalonate <-> 2 NADH + 2 H+ + 3-Hydroxy-3-methylglutaryl-CoA